Organism: Trichlorobacter lovleyi (strain ATCC BAA-1151 / DSM 17278 / SZ) (Geobacter lovleyi)

Member: Serine hydroxymethyltransferase, gene glyA (Glov_1932), UniProt B3E1Z8, EC 2.1.2.1
  (6R)-5,10-methylene-5,6,7,8-tetrahydrofolate + glycine + H2O = (6S)-5,6,7,8-tetrahydrofolate + L-serine [RHEA:15481]
  Cofactors: pyridoxal 5'-phosphate
  Location: Cytoplasm
  Function: Catalyzes the reversible interconversion of serine and glycine with tetrahydrofolate (THF) serving as the one-carbon carrier. This reaction serves as the major source of one-carbon groups required for the biosynthesis of purines, thymidylate, methionine, and other important biomolecules. Also exhibits THF-independent aldolase activity toward beta-hydroxyamino acids, producing glycine and aldehydes, via a retro-aldol mechanism.
  Evidence for the pathway: by sequence model

Pathway: tetrahydrofolate interconversion (one-carbon metabolism) in Trichlorobacter lovleyi (strain ATCC BAA-1151 / DSM 17278 / SZ) (Geobacter lovleyi).
